Pathway figure: Opioids Regulate the Immune System: Focusing on Macrophages and Their Organelles
Paper: Opioids Regulate the Immune System: Focusing on Macrophages and Their Organelles. Shaohua Wen, et al. Front Pharmacol. 2021;12:814241. PMC8790028, F3
Candidate Homo sapiens genes, from OCR of the figure and alias matching: CCR5, TLR9, MYD88

Caption: Morphine’s mechanism in regulating HIV infection in macrophages. Morphine promotes the infection and replication of HIV in macrophages as follows: 1) upregulating the expression of CCR5 and downregulating the expression of CCR5 competitive ligand in macrophages; 2) activating MOR, PI3K/Akt and MAPK signaling pathways; 3) inhibiting the TLR9 pathway and down-regulating the expression of MyD88, ISG56 and Mxa; 4) increasing the expression of Galectin-1; and 5) significantly inhibiting the interferon signaling pathway and interferon-induced gene expression, and destroying the inherent antiviral mechanism of macrophages. In addition, morphine can enhance the cytotoxicity of HIV-1 virus protein gp120 through intracellular calcium regulation.
